MNXR112381: L-glutamine:2-deoxy-scyllo-inosose aminotransferase

Reaction: 2-oxoglutaramate + 2-deoxy-scyllo-inosamine = L-glutamine + 2-deoxy-L-scyllo-inosose
Mass and charge balanced.
EC numbers: 2.6.1.-; 2.6.1.100 (L-glutamine:2-deoxy-scyllo-inosose aminotransferase)

The same reaction in each source database:
- KEGG R08890 (L-glutamine:2-deoxy-scyllo-inosose aminotransferase): 2-Deoxy-scyllo-inosose + L-Glutamine <=> 2-Deoxy-scyllo-inosamine + 2-Oxoglutaramate
- MetaCyc RXN-13117: L-glutamine + 2-deoxy-L-scyllo-inosose <=> 2-oxoglutaramate + 2-deoxy-scyllo-inosamine
- Rhea 34147: 2-deoxy-L-scyllo-inosose + L-glutamine = 2-deoxy-scyllo-inosamine + 2-oxoglutaramate
- ModelSEED rxn15844 (L-glutamine:2-deoxy-scyllo-inosose aminotransferase; R08890): L-Glutamine + 2-Deoxyinosose = 2-Oxoglutaramate + 2-Deoxy-scyllo-inosamine
